Pathway figure: Changes to coral health and metabolic activity under oxygen deprivation
Paper: Changes to coral health and metabolic activity under oxygen deprivation. James W.A. Murphy, et al. PeerJ. 2016;4:e1956. PMC4841221, Figure 1
Automatic matches of the figure's words to Homo sapiens gene names (unchecked): C6, C3, AIP, C2

Caption: Red box denotes anaerobic respiratory pathway of interest.
